ModelSEED biochemistry: EC 6.3.2 (part 2 of 2)

134 reactions.

ATP + L-Glutamate + Tetrahydrofolate <=> ADP + Phosphate + H+ + THF-L-glutamate
  Tetrahydrofolate:L-glutamate gamma-ligase (ADP-forming), rxn00689; EC 6.3.2.17; KEGG R00942; BiGG FOL3, MET7, RMA1, THFGLUS; also called Folylpolyglutamate synthase; not balanced as written (MI:C:5/H:6/N:1/O:3|CI:-1)
ADP + Phosphate => ATP + L-Glutamate
  FORMYLTHFGLUSYNTH-RXN.c, rxn06627; EC 6.3.2.17; dG'0 -47.9 +/- 1.6 kcal/mol (dGPredictor); also called FPGS; N10-formyltetrahydropteroyldiglutamate synthetase; Tetrahydrofolyl-[Glu](n):L-glutamate gamma-ligase (ADP-forming); folate polyglutamate synthetase; not balanced as written (MI:C:-5/H:-7/N:-1/O:-3)
ATP + L-Glutamate + 10-Formyl-THF-L-glutamate <=> ADP + Phosphate + H+ + 10-Formyl-THF-polyglutamate
  10-Formyltetrahydrofolyl L-glutamate:L-glutamate gamma-ligase (ADP-forming), rxn06882; EC 6.3.2.17; dG'0 -4.0 +/- 0.7 kcal/mol (eQuilibrator); KEGG R05197; also called (ADP-forming); 10-Formyltetrahydrofolyl L-glutamate:L-glutamate gamma-ligase; 10-Formyltetrahydrofolyl L-glutamate:L-glutamate gamma-ligase(ADP-forming); 10-formyltetrahydropteroyldiglutamate:L-glutamate gamma-ligase (ADP-forming)
ATP + L-Glutamate + 10-Formyl-THF-L-glutamate <=> ADP + Phosphate + H+ + 10-Formyl-THF-polyglutamate
  10-Formyltetrahydrofolyl L-glutamate:L-glutamate gamma-ligase (ADP-forming), rxn14377; EC 6.3.2.17; dG'0 -4.0 +/- 0.7 kcal/mol (eQuilibrator); KEGG R05197; also called (ADP-forming); 10-Formyltetrahydrofolyl L-glutamate:L-glutamate gamma-ligase; 10-Formyltetrahydrofolyl L-glutamate:L-glutamate gamma-ligase(ADP-forming); 10-formyltetrahydropteroyldiglutamate:L-glutamate gamma-ligase (ADP-forming); obsolete duplicate of rxn06882
ATP + L-Glutamate <=> ADP + Phosphate + THF-L-glutamate
  Tetrahydrofolyl-[Glu](n):L-glutamate gamma-ligase (ADP-forming), rxn15454; EC 6.3.2.17; KEGG R04241; not balanced as written (MI:C:24/H:26/N:8/O:9|CI:-4)
ADP + Phosphate => ATP + L-Glutamate
  tetrahydrofolylpolyglutamate synthase, rxn19712; EC 6.3.2.17; dG'0 -47.9 +/- 1.6 kcal/mol (dGPredictor); also called FPGS; N10-formyltetrahydropteroyldiglutamate synthetase; Tetrahydrofolyl-[Glu](n):L-glutamate gamma-ligase (ADP-forming); folate polyglutamate synthetase; not balanced as written (MI:C:-5/H:-7/N:-1/O:-3); obsolete duplicate of rxn06627, rxn19713
ADP + Phosphate => ATP + L-Glutamate
  tetrahydrofolylpolyglutamate synthase, rxn19713; EC 6.3.2.17; dG'0 -47.9 +/- 1.6 kcal/mol (dGPredictor); also called FPGS; N10-formyltetrahydropteroyldiglutamate synthetase; Tetrahydrofolyl-[Glu](n):L-glutamate gamma-ligase (ADP-forming); folate polyglutamate synthetase; not balanced as written (MI:C:-5/H:-7/N:-1/O:-3); obsolete duplicate of rxn06627, rxn19712
ATP + L-Glutamate + Tetrahydrofolate <=> ADP + Phosphate + H+ + Tetrahydrofolyl-[Glu](2)
  RXN-6102.d, rxn27860; EC 6.3.2.17; KEGG R00942
ATP + L-Glutamate + Tetrahydrofolate <=> ADP + Phosphate + H+ + Tetrahydrofolyl-[Glu](2)
  RXN-6102.m, rxn27861; EC 6.3.2.17; KEGG R00942; obsolete duplicate of rxn27860
ATP + L-Glutamate + Tetrahydrofolate <=> ADP + Phosphate + H+ + THF-L-glutamate
  Folylpolyglutamate synthase, rxn30129; EC 6.3.2.17; KEGG R00942; BiGG FOL3, MET7, RMA1, THFGLUS; also called Tetrahydrofolate:L-glutamate gamma-ligase (ADP-forming); not balanced as written (MI:C:5/H:6/N:1/O:3|CI:-1); obsolete duplicate of rxn00689
ATP + L-Glutamate + 5,10-methylenetetrahydropteroyl tri-L-glutamate <=> ADP + Phosphate + H+ + 5,10-methylenetetrahydropteroyl tetra-L-glutamate
  tetrahydrofolylpolyglutamate synthase, rxn36719; EC 6.3.2.17; dG'0 -4.4 +/- 0.7 kcal/mol (eQuilibrator); MetaCyc FOLYLPOLYGLUTAMATESYNTH-RXN; also called FPGS; N10-formyltetrahydropteroyldiglutamate synthetase; folate polyglutamate synthetase; folylpoly(gamma-glutamate) synthase
ATP + L-Glutamate + 5,10-methylenetetrahydropteroyl tetra-L-glutamate <=> ADP + Phosphate + H+ + 5,10-methylenetetrahydropteroyl penta-L-glutamate
  tetrahydrofolylpolyglutamate synthase, rxn36720; EC 6.3.2.17; dG'0 -4.8 +/- 0.7 kcal/mol (eQuilibrator); MetaCyc FOLYLPOLYGLUTAMATESYNTH-RXN; also called FPGS; N10-formyltetrahydropteroyldiglutamate synthetase; folate polyglutamate synthetase; folylpoly(gamma-glutamate) synthase
ATP + L-Glutamate + 5,10-methylenetetrahydropteroyl tri-L-glutamate <=> ADP + Phosphate + H+ + 5,10-methylenetetrahydropteroyl tetra-L-glutamate
  tetrahydrofolylpolyglutamate synthase, rxn36721; EC 6.3.2.17; dG'0 -4.4 +/- 0.7 kcal/mol (eQuilibrator); MetaCyc FOLYLPOLYGLUTAMATESYNTH-RXN; also called FPGS; N10-formyltetrahydropteroyldiglutamate synthetase; folate polyglutamate synthetase; folylpoly(gamma-glutamate) synthase; obsolete duplicate of rxn36719, rxn36723
ATP + L-Glutamate + 5,10-methylenetetrahydropteroyl tetra-L-glutamate <=> ADP + Phosphate + H+ + 5,10-methylenetetrahydropteroyl penta-L-glutamate
  tetrahydrofolylpolyglutamate synthase, rxn36722; EC 6.3.2.17; dG'0 -4.8 +/- 0.7 kcal/mol (eQuilibrator); MetaCyc FOLYLPOLYGLUTAMATESYNTH-RXN; also called FPGS; N10-formyltetrahydropteroyldiglutamate synthetase; folate polyglutamate synthetase; folylpoly(gamma-glutamate) synthase; obsolete duplicate of rxn36720, rxn36724
ATP + L-Glutamate + 5,10-methylenetetrahydropteroyl tri-L-glutamate <=> ADP + Phosphate + H+ + 5,10-methylenetetrahydropteroyl tetra-L-glutamate
  tetrahydrofolylpolyglutamate synthase, rxn36723; EC 6.3.2.17; dG'0 -4.4 +/- 0.7 kcal/mol (eQuilibrator); MetaCyc FOLYLPOLYGLUTAMATESYNTH-RXN; also called FPGS; N10-formyltetrahydropteroyldiglutamate synthetase; folate polyglutamate synthetase; folylpoly(gamma-glutamate) synthase; obsolete duplicate of rxn36719, rxn36721
ATP + L-Glutamate + 5,10-methylenetetrahydropteroyl tetra-L-glutamate <=> ADP + Phosphate + H+ + 5,10-methylenetetrahydropteroyl penta-L-glutamate
  tetrahydrofolylpolyglutamate synthase, rxn36724; EC 6.3.2.17; dG'0 -4.8 +/- 0.7 kcal/mol (eQuilibrator); MetaCyc FOLYLPOLYGLUTAMATESYNTH-RXN; also called FPGS; N10-formyltetrahydropteroyldiglutamate synthetase; folate polyglutamate synthetase; folylpoly(gamma-glutamate) synthase; obsolete duplicate of rxn36720, rxn36722
ATP + L-Glutamate + Tetrahydrofolyl-[Glu](2) <=> ADP + Phosphate + H+ + tetrahydropteroyl tri-L-glutamate
  folylpolyglutamyl synthetase, rxn38875; EC 6.3.2.17; dG'0 -2.7 +/- 0.8 kcal/mol (eQuilibrator); also called folate polyglutamate synthetase; folylpoly-gamma-glutamate synthetase; folylpolyglutamate synthetase
ATP + L-Glutamate + Histamine <=> ADP + Phosphate + 2 H+ + N(alpha)-gamma-L-Glutamylhistamine
  gamma-glutaminylhistamine synthetase, rxn01552; EC 6.3.2.18; dG'0 -2.0 +/- 0.7 kcal/mol (eQuilibrator); MetaCyc GAMMA-GLUTAMYLHISTAMINE-SYNTHASE-RXN; Rhea 18881, 18882, 18883, 18884; also called L-Glutamate:histamine ligase; L-glutamate:histamine ligase; gamma-GHA synthetase; gamma-glutamylhistamine synthase; not balanced as written (MI:+:-1/H:1|CI:1)
ATP + L-Glutamate + Histamine <=> PPi + AMP + 2 H+ + N(alpha)-gamma-L-Glutamylhistamine
  L-Glutamate:histamine ligase, rxn01553; EC 6.3.2.18; dG'0 -5.5 +/- 0.6 kcal/mol (eQuilibrator); not balanced as written (MI:+:-1/H:1|CI:1)
ATP + L-Glutamate + Histamine <=> N(alpha)-gamma-L-Glutamylhistamine + Products of ATP breakdown
  L-glutamate:histamine ligase, rxn07458; EC 6.3.2.18; KEGG R07643; not balanced as written (CPDFORMERROR)
ADP + Phosphate + H+ => ATP + L-Glutamate + Histamine
  unnamed reaction, rxn40941; EC 6.3.2.18; MetaCyc GAMMA-GLUTAMYLHISTAMINE-SYNTHASE-RXN; not balanced as written (MI:+:-1/C:-10/H:-16/N:-4/O:-3)
ATP + Ubiquitin + Protein lysine <=> PPi + AMP + Protein N-ubiquityllysine
  Ubiquitin:protein-lysine N -ligase (AMP-forming), rxn06516; EC 6.3.2.19; KEGG R03876; not balanced as written (CPDFORMERROR)
ATP + Protein-L-lysine + Ubiquitins <=> PPi + AMP + PROTEIN-N-UBIQUITYL-LYSINE
  ubiquitin:protein-lysine N-ligase (AMP-forming), rxn27404; EC 6.3.2.19; MetaCyc UBIQUITIN--PROTEIN-LIGASE-RXN; also called ubiquitin-activating enzyme; ubiquitin-protein ligase; not balanced as written (CPDFORMERROR)
ATP + Protein-L-lysine + Ubiquitins <=> PPi + AMP + PROTEIN-N-UBIQUITYL-LYSINE
  UBIQUITIN--PROTEIN-LIGASE-RXN.e, rxn38820; EC 6.3.2.19; MetaCyc UBIQUITIN--PROTEIN-LIGASE-RXN; also called ubiquitin-activating enzyme; ubiquitin-protein ligase; ubiquitin:protein-lysine N-ligase (AMP-forming); not balanced as written (CPDFORMERROR); obsolete duplicate of rxn27404, rxn38821
ATP + Protein-L-lysine + Ubiquitins <=> PPi + AMP + PROTEIN-N-UBIQUITYL-LYSINE
  UBIQUITIN--PROTEIN-LIGASE-RXN.n, rxn38821; EC 6.3.2.19; MetaCyc UBIQUITIN--PROTEIN-LIGASE-RXN; also called ubiquitin-activating enzyme; ubiquitin-protein ligase; ubiquitin:protein-lysine N-ligase (AMP-forming); not balanced as written (CPDFORMERROR); obsolete duplicate of rxn27404, rxn38820
ATP + L-Lysine + Indoleacetate <=> ADP + Phosphate + H+ + N6-[(Indol-3-yl)acetyl]-L-lysine
  Indoleacetate:L-lysine ligase (ADP-forming), rxn02221; EC 6.3.2.20; dG'0 -5.5 +/- 0.6 kcal/mol (eQuilibrator); KEGG R03095; MetaCyc INDOLEACETATE--LYSINE-LIGASE-RXN; Rhea 14857, 14858, 14859, 14860; also called (indol-3-yl)acetate:L-lysine ligase (ADP-forming); indoleacetate-lysine synthetase
ATP [inside] + Calmodulin [inside] + Ubiquitin [outside] <=> PPi [outside] + AMP [inside] + (Ubiquitin)n-calmodulin [inside]
  Calmodulin:ubiquitin ligase (AMP-forming), rxn06880; EC 6.3.2.21; not balanced as written (CPDFORMERROR)
ATP + Calmodulin + Ubiquitin <=> PPi + AMP + (Ubiquitin)n-calmodulin
  Calmodulin:ubiquitin ligase (AMP-forming), rxn15531; EC 6.3.2.21; KEGG R05193; not balanced as written (CPDFORMERROR)
ATP + Calmodulins + Ubiquitins <=> PPi + AMP + UBIQUITINN-CALMODULIN
  ubiquitin-calmodulin ligase, rxn27403; EC 6.3.2.21; MetaCyc UBIQUITIN--CALMODULIN-LIGASE-RXN; also called calmodulin:ubiquitin ligase (AMP-forming); uCaM-synthetase; ubiquitin-calmodulin synthetase; ubiquityl-calmodulin synthase; not balanced as written (CPDFORMERROR)
ATP + beta-Alanine + gamma-Glutamylcysteine <=> ADP + Phosphate + H+ + gamma-L-Glutamyl-L-cysteinyl-beta-alanine
  gamma-L-Glutamyl-L-cysteine:beta-alanine ligase (ADP-forming), rxn01979; EC 6.3.2.23; KEGG R02741; MetaCyc HOMOGLUTATHIONE-SYNTHASE-RXN; Rhea 17993, 17994, 17995, 17996; also called beta-alanine specific hGSH synthetase; homoglutathione synthase; homoglutathione synthetase
ATP + L-Arginine + L-Tyrosine => PPi + AMP + H+ + Kyotorphin
  L-Tyrosine:L-arginine ligase (AMP-forming), rxn00528; EC 6.3.2.24; KEGG R00735; MetaCyc TYROSINE--ARGININE-LIGASE-RXN; Rhea 15345, 15346, 15347, 15348; also called kyotorphin synthase; kyotorphin synthetase; kyotorphin-synthesizing enzyme; tyrosine-arginine ligase
ATP + L-Tyrosine + Detyrosinated alpha-tubulin <=> ADP + Phosphate + H+ + alpha-Tubulin
  alpha-tubulin:L-tyrosine ligase (ADP-forming), rxn06775; EC 6.3.2.25; KEGG R04730; also called alpha-Tubulin-L-tyrosine ligase (ADP-forming); not balanced as written (MI:C:-8/H:-9/N:-1/O:-5|CI:2)
ATP + L-Tyrosine + Detyrosinated-alpha--tubulins <=> ADP + Phosphate + Alpha-tubulins
  alpha-tubulin:L-tyrosine ligase (ADP-forming), rxn19003; EC 6.3.2.25; MetaCyc 6.3.2.25-RXN; also called TTL; tubulin-tyrosine ligase; not balanced as written (CPDFORMERROR)
H2O + 3 ATP + L-Cysteine + L-Valine + L-2-Aminoadipate => 3 PPi + 3 AMP + 3 H+ + ACV
  L-2-aminohexanedioate:L-cysteine:L-valine ligase (AMP-forming, valine-inverting), rxn03326; EC 6.3.2.26; KEGG R04870; MetaCyc 6.3.2.26-RXN; Rhea 23196, 23197, 23198, 23199; also called ACV synthetase; L-2-aminohexanedioate:L-cysteine:L-valine ligase (AMP-forming,; L-alpha-aminoadipyl-cysteinyl-valine synthetase; L-delta-(alpha-aminoadipoyl)-L-cysteinyl-D-valine synthetase
H2O + 3 ATP + L-Cysteine + L-Valine + L-2-Aminoadipate => 3 PPi + 3 AMP + 3 H+ + ACV
  N-(5-amino-5-carboxypentanoyl)-L-cysteinyl-D-valine synthase, rxn19004; EC 6.3.2.26; KEGG R04870; MetaCyc 6.3.2.26-RXN; Rhea 23196, 23197, 23198, 23199; also called ACV synthetase; L-2-aminohexanedioate:L-cysteine:L-valine ligase (AMP-forming,; L-2-aminohexanedioate:L-cysteine:L-valine ligase (AMP-forming, valine-inverting); L-alpha-aminoadipyl-cysteinyl-valine synthetase; obsolete duplicate of rxn03326
4 ADP + Aerobactin => 2 H2O + 4 ATP + Citrate + 2 N6-Acetyl-N6-hydroxylysine
  citrate:N6-acetyl-N6-hydroxy-L-lysine ligase (ADP-forming), rxn03028; EC 6.3.2.27; not balanced as written (MI:H:-8/O:-16/P:-4|CI:4)
2 H2O + 4 ATP + Citrate + 2 N6-Acetyl-N6-hydroxylysine => 4 ADP + 4 Phosphate + 4 H+ + Aerobactin
  citrate:N6-acetyl-N6-hydroxy-L-lysine ligase (ADP-forming), rxn06661; EC 6.3.2.27; KEGG R04357
ATP + 2 L-Amino acid <=> ADP + Phosphate + H+ + L-Aminoacyl-L-amino acid
  L-amino acid:L-amino acid ligase (ADP-forming), rxn07457; EC 6.3.2.28; KEGG R07642
ATP + L-Amino acid <=> ADP + Phosphate + L-Aminoacyl-L-amino acid
  L-amino acid:L-amino acid ligase (ADP-forming), rxn11508; EC 6.3.2.28; KEGG R07642; not balanced as written (MI:C:2/H:3/N:1/O:2/R:1|CI:-1)
ATP + 2 L-Amino-Acids <=> ADP + Phosphate + H+ + L-Aminoacyl-L-Amino-Acids
  YwfE, rxn19005; EC 6.3.2.28; MetaCyc 6.3.2.28-RXN; also called L-amino acid alpha-ligase; L-amino acid ligase; L-amino acid:L-amino acid ligase (ADP-forming); L-amino-acid alpha-ligase
ATP + L-Aspartate + [L-Asp(4-L-Arg)]n <=> ADP + Phosphate + H+ + [L-Asp(4-L-Arg)]n-L-Asp
  cyanophycin:L-aspartate ligase (ADP-forming), rxn16435; EC 6.3.2.29; KEGG R09592
ATP + L-Aspartate + Cyanophycin <=> ADP + Phosphate + Cyanophycin-aspartate
  CphA (ambiguous), rxn19006; EC 6.3.2.29; MetaCyc 6.3.2.29-RXN; also called CphA1 (ambiguous); CphA2 (ambiguous); cyanophycin synthase (L-aspartate-adding); cyanophycin synthetase (ambiguous); not balanced as written (MI:H:-1/O:1/R:-1|CI:-2)
ATP + L-Aspartate + [L-4-(L-arginin-2-N-yl)aspartate]3 <=> ADP + Phosphate + H+ + cyanophycin primer-L-aspartate
  unnamed reaction, rxn46365; EC 6.3.2.29; dG'0 -4.4 +/- 0.7 kcal/mol (eQuilibrator); MetaCyc RXN-13439
ATP + L-Arginine + [L-Asp(4-L-Arg)]n-L-Asp <=> ADP + Phosphate + H+ + [L-Asp(4-L-Arg)]n+1
  cyanophycin:L-arginine ligase (ADP-forming), rxn16436; EC 6.3.2.30; KEGG R09593
ATP + L-Arginine + Cyanophycin-aspartate <=> ADP + Phosphate + Cyanophycin
  cyanophycin synthase (L-arginine-adding), rxn19007; EC 6.3.2.30; MetaCyc 6.3.2.30-RXN; also called CphA (ambiguous); CphA1 (ambiguous); CphA2 (ambiguous); cyanophycin synthetase (ambiguous); not balanced as written (MI:C:-10/H:-18/N:-5/O:-5/R:1)
ATP + L-Arginine + cyanophycin primer-L-aspartate <=> ADP + Phosphate + Cyanophycin
  unnamed reaction, rxn46344; EC 6.3.2.30; MetaCyc RXN-13440; not balanced as written (MI:H:-2/O:-1/R:2)
L-Glutamate + GTP + Coenzyme F420-0 <=> Phosphate + GDP + H+ + Coenzyme F420-1
  L-glutamate:coenzyme F420-0 ligase (GDP-forming), rxn16236; EC 6.3.2.31; KEGG R09399
L-Glutamate + GTP + Coenzyme F420-0 <=> Phosphate + GDP + H+ + coenzyme gamma-F420-1
  coenzyme F420-0:L-glutamate ligase, rxn24597; EC 6.3.2.31; MetaCyc RXN-8080; Rhea 30555, 30556, 30557, 30558; also called CofE; CofE-AF; L-glutamate:coenzyme F420-0 ligase (GDP-forming); MJ0768
ATP + L-Glutamate + Coenzyme F420 <=> ADP + Phosphate + H+ + Coenzyme F420-3
  L-glutamate:coenzyme gamma-F420-2 (ADP-forming), rxn16238; EC 6.3.2.32; KEGG R09401
ATP + L-Glutamate + coenzyme F420-2 <=> ADP + Phosphate + H+ + coenzyme alpha-F420-3
  CofF protein, rxn24604; EC 6.3.2.32; dG'0 -4.8 +/- 0.7 kcal/mol (eQuilibrator); MetaCyc RXN-8087; also called L-glutamate:coenzyme gamma-F420-2 (ADP-forming); MJ1001; coenzyme gamma-F420-2:alpha-L-glutamate ligase; gamma-F420-2:alpha-L-glutamate ligase
ATP + L-Glutamate + H4MPT <=> ADP + Phosphate + H+ + tetrahydrosarcinapterin
  tetrahydromethanopterin:alpha-L-glutamate ligase (ADP-forming), rxn10543; EC 6.3.2.33; dG'0 -4.2 +/- 0.7 kcal/mol (eQuilibrator); KEGG R09594; MetaCyc RXN-11103; BiGG H4MPTGL(atp); Rhea 30567, 30568, 30569, 30570; also called H4MPT:alpha-L-glutamate ligase; MJ0620; MptN protein; tetrahydromethanopterin glutamate lyase (ATP)
L-Glutamate + GTP + Coenzyme F420-1 <=> Phosphate + GDP + H+ + Coenzyme F420
  L-glutamate:coenzyme F420-1 ligase (GDP-forming), rxn16237; EC 6.3.2.34; KEGG R09400
L-Glutamate + GTP + coenzyme gamma-F420-1 <=> Phosphate + GDP + H+ + coenzyme F420-2
  CofE-AF, rxn24598; EC 6.3.2.34; MetaCyc RXN-8081; Rhea 30523, 30524, 30525, 30526; also called CofE; F420:gamma-glutamyl ligase; L-glutamate:coenzyme F420-1 ligase (GDP-forming); MJ0768
ATP + D-Alanine + D-Serine <=> ADP + Phosphate + H+ + D-Alanyl-D-serine
  D-alanine:D-serine ligase (ADP-forming), rxn16437; EC 6.3.2.35; KEGG R09595; MetaCyc RXN-11299; Rhea 27706, 27707, 27708, 27709; also called D-alanine-D-serine ligase; VanC; VanE; VanG
ATP + beta-Alanine + (R)-4-Phosphopantoate <=> PPi + AMP + H+ + 4-phosphopantothenate
  (R)-4-phosphopantoate:beta-alanine ligase (AMP-forming), rxn16218; EC 6.3.2.36; KEGG R09379; MetaCyc RXN-11781; Rhea 27930, 27931, 27932, 27933; also called 4-phosphopantoate-beta-alanine ligase; TK1686 protein; phosphopantothenate synthetase
ATP + UDP-N-acetylmuramoyl-L-alanyl-D-glutamate + D-Lysine <=> ADP + Phosphate + H+ + UDP-N-acetylmuramoyl-L-alanyl-D-glutamyl-D-lysine
  UDP-N-acetylmuramoyl-L-alanyl-D-glutamate:D-lysine alpha-ligase (ADP-forming), rxn16438; EC 6.3.2.37; KEGG R09596
ATP + UDP-N-acetylmuramoyl-L-alanyl-D-glutamate + D-Lysine <=> ADP + Phosphate + H+ + UDP-N-acetylmuramoyl-L-alanyl-gamma-D-glutamyl-D-lysine
  D-lysine-adding enzyme, rxn22343; EC 6.3.2.37; MetaCyc RXN-12042; Rhea 25273, 25274, 25275, 25276; also called UDP-MurNAc-L-Ala-D-Glu:D-Lys ligase; UDP-N-acetylmuramoyl-L-alanyl-D-glutamate-D-lysine ligase; UDP-N-acetylmuramoyl-L-alanyl-D-glutamate:L-lysine alpha-ligase (ADP-forming)
ATP + Citrate + N6-Acetyl-N6-hydroxylysine <=> PPi + AMP + H+ + N1-citryl-N6-acetyl-N6-hydroxy-L-lysine
  citrate:N6-acetyl-N6-hydroxy-L-lysine ligase (AMP-forming), rxn39999; EC 6.3.2.38; dG'0 -8.8 +/- 0.7 kcal/mol (eQuilibrator); KEGG R10090; MetaCyc RXN-13054; Rhea 32163, 32164, 32165, 32166
ATP + N6-Acetyl-N6-hydroxylysine + N1-citryl-N6-acetyl-N6-hydroxy-L-lysine <=> PPi + AMP + H+ + Aerobactin
  N2-citryl-N6-acetyl-N6-hydroxy-L-lysine:N6-acetyl-N6-hydroxy-L-lysine ligase (AMP-forming), rxn40000; EC 6.3.2.39; dG'0 -8.6 +/- 0.5 kcal/mol (eQuilibrator); KEGG R10091; MetaCyc RXN-13056; Rhea 32167, 32168, 32169, 32170
2 ATP + S-Adenosyl-L-methionine + L-Phenylalanine + Anthranilate => 2 PPi + 2 AMP + S-Adenosyl-homocysteine + 2 H+ + Cyclopeptine
  S-adenosyl-L-methionine:anthranilate:L-phenylalanine ligase (cyclopeptine forming), rxn40280; EC 6.3.2.40; KEGG R10495
2 ATP + S-Adenosyl-L-methionine + Anthranilate + 4-methoxy-L-phenylalanine => 2 PPi + 2 AMP + S-Adenosyl-homocysteine + 2 H+ + 4'-methoxycyclopeptin
  4'-methylcyclopenin synthetase, rxn47177; EC 6.3.2.40; MetaCyc RXN-16979
ATP + L-Glutamate + N-Acetyl-L-aspartate <=> ADP + Phosphate + H+ + NAAG
  N-acetyl-L-aspartate:L-glutamate ligase (ADP, N-acetyl-L-aspartyl-L-glutamate-forming), rxn40420; EC 6.3.2.41, 6.3.2.42; dG'0 -3.6 +/- 0.7 kcal/mol (eQuilibrator); KEGG R10678; MetaCyc RXN-15265; Rhea 40035, 40036, 40037, 40038
2 ATP + 2 L-Glutamate + N-Acetyl-L-aspartate <=> 2 ADP + 2 Phosphate + 2 H+ + N-Acetylaspartylglutamylglutamate
  N-acetyl-L-aspartate:L-glutamate ligase (ADP, N-acetyl-L-aspartyl-L-glutamyl-L-glutamate-forming), rxn40421; EC 6.3.2.42; KEGG R10679; MetaCyc RXN-15267; Rhea 40039, 40040, 40041, 40042
ATP + beta-Alanine + Pantoate <=> ADP + Phosphate + H+ + PAN
  unnamed reaction, rxn41113; EC 6.3.2.44; dG'0 -6.6 +/- 0.4 kcal/mol (eQuilibrator); MetaCyc RXN-14175; Rhea 27590, 27591, 27592, 27593
ATP + UDP-MurNAc + L-Ala-gamma-D-Glu-Dap <=> ADP + Phosphate + H+ + UDP-N-acetylmuramoyl-L-alanyl-D-gamma-glutamyl-meso-2-6-diaminopimelate
  unnamed reaction, rxn41830; EC 6.3.2.45; dG'0 -6.2 +/- 0.5 kcal/mol (eQuilibrator); MetaCyc RXN0-2361
ATP + Fumarate + L-2,3-Diaminopropionate <=> PPi + AMP + N3-fumaramoyl-L-2,3-diaminopropanoate
  unnamed reaction, rxn46045; EC 6.3.2.46; MetaCyc RXN-16290; Rhea 44340, 44341, 44342, 44343
ATP + L-Leucine + 3-{[(2E)-4-amino-4-oxobut-2-enoyl]amino}-L-alanine <=> ADP + Phosphate + H+ + N-[(2S)-3-{[(2E)-4-amino-4-oxobut-2-enoyl]amino}-2-methylpropanoyl]-L-leucine
  unnamed reaction, rxn40843; EC 6.3.2.47; MetaCyc RXN-16293; Rhea 44352, 44353, 44354, 44355
ATP + L-Arginine + Amino-Acids-20 <=> ADP + Phosphate + H+ + CPD-17546
  unnamed reaction, rxn46505; EC 6.3.2.48; MetaCyc RXN-16295
ATP + L-Alanine + 3-[(1R,2S,6R)-5-oxo-7-oxabicyclo[4.1.0]hept-2-yl]-L-alanine <=> ADP + Phosphate + H+ + KM 208
  unnamed reaction, rxn46808; EC 6.3.2.49; dG'0 -4.2 +/- 0.6 kcal/mol (eQuilibrator); MetaCyc RXN-16296; Rhea 44332, 44333, 44334, 44335
ATP + Acetoacetyl-CoA + L-Isoleucine => CoA + PPi + AMP + 2 H+ + Tenuazonic acid
  unnamed reaction, rxn44875; EC 6.3.2.50; MetaCyc RXN-18314; Rhea 52800, 52801, 52802, 52803